# MELK

Organism: Mus musculus
Source: iPTMnet
Note: the organism is that of the substrates

Substrates (phosphorylation sites) (1):
- Map3k5 (mitogen-activated protein kinase kinase kinase 5): T845 (UniProt); PMID 11920685
